Caption: Model for the role of mTORC1 signaling in suppression of lipolysis in adipocytes. The β-adrenergic agonist isoproterenol, a synthetic catecholamine, promotes triacylglycerol (TAG) breakdown (lipolysis) by activating a large heterotrimeric Gαs-protein that activates adenylate cyclase (AC), which converts ATP into cAMP. cAMP binds the regulatory subunits of protein kinase (PKA), thus dissociating the repressive regulatory subunits from the catalytic subunits. Catalytically active PKA phosphorylates downstream targets, including perilipin and hormone sensitive lipase (HSL), which contribute to initiation of lipolysis together with several other lipases including ATGL (adipose triacylglycerol lipase) and MGL (monoacyl lipase), ultimately leading to the breakdown of TAG into free fatty acids (FFA) and glycerol. mTORC1 signaling suppresses lipolysis by either acting on common lipolytic targets (e.g., HSL, others?) via a pathway parallel to PKA or by converging on PKA to inhibiting its function. By inhibiting mTORC1 signaling, rapamycin synergizes with the PKA pathway to promote lipolysis, thus reducing TAG storage; therefore, mTORC1 signaling suppresses lipolysis, thus augmenting TAG storage
Paper: mTORC1 Inhibition via Rapamycin Promotes Triacylglycerol Lipolysis and Release of Free Fatty Acids in 3T3-L1 Adipocytes. Ghada A. Soliman, et al. Lipids. ;45(12):1089-1100. PMC5560266, F6
Pathway figure: The role of mTORC1 signaling in suppression of lipolysis in adipocytes
